MNXR181574: alcohol dehydrogenase [NAD(P)+]

Reaction: neoabietadienal + H(+) + NADPH = NADP(+) + levopimaradienol
Mass and charge balanced.
EC numbers: 1.1.1.71 (alcohol dehydrogenase [NAD(P)(+)])

The same reaction in each source database:
- ModelSEED rxn36248 (alcohol dehydrogenase [NAD(P)+]; ALCOHOL-DEHYDROGENASE-NADP+-RXN.c.metaexp.CPD-8705_CPD-8711_NADP_NADPH; alcohol dehydrogenase [NAD(P)]; alcohol:NAD(P)+ oxidoreductase; aldehyde reductase (NADPH/NADH); retinal reductase): NADP + levopimaradienol = NADPH + H+ + neoabietadienal
